Identifying Resistance Mechanisms against Five Tyrosine Kinase Inhibitors Targeting the ERBB/RAS Pathway in 45 Cancer Cell Lines
Identifying Resistance Mechanisms against Five Tyrosine Kinase Inhibitors Targeting the ERBB/RAS Pathway in 45 Cancer Cell Lines. Zsófia Pénzváltó, et al. PLoS One. 2013;8(3):e59503. PMC3612034, F3

Representative examples of the immunhistochemical validation for CD9, EpCAM and LGALS8. Left column: normal kidney, right column: selected tumor tissue.

Automatic matches of the figure's words to Homo sapiens gene names (unchecked): CD9, EPCAM, LGALS8
